Enzyme: 3''-deamino-3''-oxonicotianamine reductase
EC 1.1.1.285
Class: Oxidoreductases > Acting on the CH-OH group of donors > With NAD+ or NADP+ as acceptor
Systematic name: 2'-deoxymugineic acid:NAD(P)+ 3''-oxidoreductase

Reaction:
  2'-deoxymugineic acid + NAD(P)+ = 3''-deamino-3''-oxonicotianamine + NAD(P)H + H+

Reactions in KEGG:
  2'-Deoxymugineic acid + NAD+ <=> 3''-Deamino-3''-oxonicotianamine + NADH + H+ (R07141)
  2'-Deoxymugineic acid + NADP+ <=> 3''-Deamino-3''-oxonicotianamine + NADPH + H+ (R07142)

Substrates:
  2'-deoxymugineic acid; NAD+; NADP+

Products:
  3''-deamino-3''-oxonicotianamine; NADH; NADPH; H+

Pathways:
  Biosynthesis of various plant secondary metabolites (map00999)
  Metabolic pathways (map01100)
  Biosynthesis of secondary metabolites (map01110)

Orthologs:
  3''-deamino-3''-oxonicotianamine reductase (DMAS1, K22374): Arabidopsis AT1G59950, AT1G59960

History:
  EC 1.1.1.285 created 2005

References:
  Shojima S et al. Biosynthesis of Phytosiderophores : In Vitro Biosynthesis of 2'-Deoxymugineic Acid from l-Methionine and Nicotianamine. Plant Physiol 93:1497-1503 (1990) PMID:16667646
